Kinase: Ikbkb (inhibitor of kappaB kinase beta)
Species: Mus musculus
Database: PhosphoSitePlus kinase-substrate dataset
Notation: residue and position, then seven residues on each side, with modifiable residues in lower case

Substrates (18):
- Bad (BCL2-associated agonist of cell death): S26 KsDPGIRsLGSDAGG (in vivo and in vitro)
- Cyld (CYLD lysine 63 deubiquitinase): S414 SSENRFHsLPFsLtK in CYLD_phos_site (in vivo, human kinase)
- Hspa8 (heat shock protein family A (Hsp70) member 8): S85 FDDAVVQsDMkHWPF in HSP70 (in vivo and in vitro, human kinase)
- Htt (huntingtin): S13 kLMkAFEsLksFQQQ (in vivo, human kinase)
- Ikbkb (inhibitor of kappaB kinase beta): S181 DQGsLCTsFVGTLQy in Pkinase (in vivo); S701 ACDsLPEsDKKsEEL (in vivo); S705 LPEsDKKsEELVAEA (in vivo); S679 sPDsMNVsRLsHPGQ (in vivo); S689 sHPGQLMsQPsSACD (in vivo); S697 QPsSACDsLPEsDKK (in vivo); S682 sMNVsRLsHPGQLMs (in vivo); S692 GQLMsQPsSACDsLP (in vivo); S181 DQGsLCTsFVGTLQy in Pkinase (in vivo, human kinase)
- Ikbkg (inhibitor of kappaB kinase gamma): S375 HsFHLALsNQRRsPP (in vitro, human kinase); S369 LPAPAHHsFHLALsN (in vitro, human kinase)
- Kif2a (kinesin family member 2A): S456 EGAEINKsLLALKEC in Kinesin (in vitro, human kinase)
- Map3k8 (mitogen-activated protein kinase kinase kinase 8): T290 LPKDLRGtEIYMSPE in Pkinase (in vivo)
- Nfkb1 (nuclear factor of kappa light polypeptide gene enhancer in B cells 1, p105): S935 CDSGVETsFRKLsFt (in vivo and in vitro)
- Nfkbia (nuclear factor of kappa light polypeptide gene enhancer in B cells inhibitor, alpha): S32 LVDDRHDsGLDsMKD (in vivo and in vitro); S36 RHDsGLDsMKDEEYE (in vivo and in vitro); S32 LVDDRHDsGLDsMKD (in vivo and in vitro, human kinase); S36 RHDsGLDsMKDEEYE (in vivo and in vitro, human kinase)
- Nkx3-2 (NK3 homeobox 2): S148 EAPVRsDsEMSASVS (in vivo, human kinase); S146 EEEAPVRsDsEMSAS (in vivo, human kinase); S168 RGEDDSVsPGGARVP (in vivo, human kinase)
- Pik3r1 (phosphoinositide-3-kinase regulatory subunit 1): S690 EPYNLYSsLKELVLH in SH2 (in vivo, human kinase)
- Prkaa1 (protein kinase, AMP-activated, alpha 1 catalytic subunit): T183 sDGEFLRtsCGsPNY in Pkinase (in vivo and in vitro, human kinase); S184 DGEFLRtsCGsPNYA in Pkinase (in vivo, human kinase); T388 EtPRARHtLDELNPQ (in vivo, human kinase)
- Rela (Rela proto-oncogene, NFKB subunit): S534 sGDEDFssIADMDFS (in vivo and in vitro); S545 MDFSALLsQISS___ (in vitro, human kinase); S534 sGDEDFssIADMDFS (in vivo and in vitro, human kinase); S467 GVFTDLAsVDNSEFQ (in vitro, human kinase)
- Snap23 (synaptosomal-associated protein 23): S95 NRTkNFEsGKNYkAt in SNAP-25 (in vivo); S120 NVVskQPsRITNGQP in SNAP-25 (in vivo); S95 NRTkNFEsGKNYkAt in SNAP-25 (in vivo and in vitro, human kinase); S120 NVVskQPsRITNGQP in SNAP-25 (in vivo and in vitro, human kinase)
- Tnfaip3 (tumor necrosis factor, alpha-induced protein 3): S381 EPSTPQLsLMDIKCE (in vivo, human kinase)
- Xbp1 (X-box binding protein 1): S148 PEVEAKGsGVRLVAG (in vivo); T48 AGSEASGtPQARKRQ (in vivo)
- Zc3h12a (zinc finger CCCH type containing 12A): S435 TSQECLDsGIGsLES (in vivo, human kinase); S439 CLDsGIGsLESQMSE (in vivo, human kinase)
